# NhaR regulon

Organism: Photorhabdus luminescens subsp. laumondii TTO1
Source: RegPrecise 3
Regulator type: Transcription factor
Regulation mode: activator
Size: 1 genes in 1 operons
Method: comparative genomics reconstruction; positions are relative to the first gene's start codon

Regulated operons:
- nhaA. Site: TCGGTTATAGCGA at -97 (score 4.7). Genes: nhaA (plu0587): Na+/H+ antiporter.

Biological process: Osmotic stress response
Effector: Potassium ion
Regulator family: LysR
Regulator locus tag: plu0588
Regulog: NhaR - Enterobacteriales
